Adrenoceptors

Organism: Homo sapiens
Source: Reactome R-HSA-390696

The adrenoceptors (adrenergic receptors) are targets for the catecholamines adrenaline (epinephrine) and noradrenaline (norepinephrine). These receptors are widespread in the body and binding of catecholamines produces a sympathetic response ('flight-or-fight response') resulting in increased heart rate, pupil dilation and energy mobilization amongst other responses. There are three major types of adrenoceptor, alpha1, alpha2 and beta. Each type is thought to have three subtypes; alpha1 (1A,1B,1D), alpha2 (2A,2B,2C) and beta (1,2,3) (Bylund DB et al, 1994).
Evidence (PubMed): 7938162

Parent pathway: Amine ligand-binding receptors

Steps, following the curated links (steps without a link are placed after those that make their inputs):

Step 1. β3-agonists bind ADRB3
Equation: ADRB3 [plasma membrane] + β3-agonists [extracellular region] => β3-agonists:ADBR3 [plasma membrane]
The β3-adrenergic receptor (ADRB3) is located mainly in adipose tissue and is involved in the regulation of lipolysis and thermogenesis (Cernecka et al. 2014, Bhadada et al. 2011). ADRB3 can also be found in the vasculature, the heart (Rozec & Gauthier 2006), gallbladder and urinary bladder, where in the latter it is involved in smooth muscle relaxation (Andersson et al. 2013). Drugs such as solabegron (Schemann et al. 2010) and mirabegron (Gras 2012, Nitti et al. 2013) that act as β3-agonists are commonly used in the treatment of patients with overactive bladders. The potent and selective β3-agonist drug vibegron has recently been approved for use in patients with overactive bladder in Japan only (Edmondson et al. 2016, Di Salvo et al. 2017, Yoshida et al. 2018a, b). Using β3-agonists to treat obesity and diabetes may have cardiac side effects, especially in patients with congestive heart failure. They cause vasodilation of microvessels in the islets of Langerhans and may participate in the pathogenesis of cardiac failure, during which modification of β1- and β2-adrenoceptor expression occurs. Since there are two types of ADRB3 (β3a and β3b), it may be possible to develop subtype-specific drugs that are more effective and have fewer side effects than those currently available.
Where:
  β3-agonists = any of mirabegron, solabegron, vibegron
  mirabegron = mirabegron [Guide to Pharmacology:7445]
  solabegron = solabegron [Guide to Pharmacology:9512]
  vibegron = vibegron [Guide to Pharmacology:10100]
  β3-agonists:ADBR3 = complex of ADRB3, β3-agonists
Evidence (PubMed): 23148172, 23692526, 19786030, 27965369, 26709102, 29366513, 29752752, 16480771, 22384458, 24890609, 23458471
Next: step 2

Step 2. ADRB3 bind ADR,NAd
Equation: ADRB3 [plasma membrane] + ADR, NAd [extracellular region] => ADRB3:ADR,NAd [plasma membrane]
Positive regulators: β3-agonists:ADBR3 [plasma membrane]
Inhibited by: ADRB1,2,3:β-blockers [plasma membrane]
β-adrenergic receptors couple with G protein alpha-s subtype (Wenzel-Seifert K et al, 2002), increasing cAMP activity resulting in heart muscle contraction, smooth muscle relaxation and glycogenolysis. There are three β subtypes in humans; β1 found mainly in the heart and kidneys (Frielle et al. 1987), β2 found mainly in the lungs, vascular smooth muscle and skeletal muscle (Kobilka et al. 1987) and β3 found mainly in fat cells (Emorine et al. 1989). The catecholamines adrenaline (ADR) and noradrenaline (NaAd) are natural endogenous ligands that bind to β-adrenergic receptors and cause general physiological changes (increases in heart rate, blood pressure and glucose levels) that prepare the body for physical activity ('fight-or-flight response') (Tank & Lee Wong 2015).
Where:
  ADR, NAd = any of ADR, NAd
  ADR = (R)-adrenaline(1+)
  NAd = (R)-noradrenaline(1+)
  ADRB3:ADR,NAd = complex of ADRB3, ADR, NAd
  ADRB1,2,3:β-blockers = complex of β-blockers, ADRB1,2,3
  β-blockers = any of carvedilol, metoprolol, propranolol, acebutolol, atenolol, betaxolol, bupranolol, esmolol, labetalol, levobetaxolol, levobunolol, nadolol, nebivolol, sotalol, pindolol, cicloprolol, practolol
  carvedilol = carvedilol [Guide to Pharmacology:551]
  metoprolol = metoprolol [Guide to Pharmacology:553]
  propranolol = propranolol [Guide to Pharmacology:564]
  acebutolol = acebutolol [Guide to Pharmacology:7107]
  atenolol = atenolol [Guide to Pharmacology:548]
  betaxolol = betaxolol [Guide to Pharmacology:549]
  bupranolol = bupranolol [Guide to Pharmacology:550]
  esmolol = esmolol [Guide to Pharmacology:7178]
  labetalol = labetalol [Guide to Pharmacology:7207]
  levobetaxolol = levobetaxolol [Guide to Pharmacology:8035]
  levobunolol = levobunolol [Guide to Pharmacology:570]
  nadolol = nadolol [Guide to Pharmacology:554]
  nebivolol = nebivolol [Guide to Pharmacology:7246]
  sotalol = sotalol [Guide to Pharmacology:7297]
  pindolol = pindolol [Guide to Pharmacology:91]
  cicloprolol = cicloprolol [Guide to Pharmacology:552]
  practolol = practolol [Guide to Pharmacology:555]
  ADRB1,2,3 = any of ADRB1, ADRB2, ADRB3
Evidence (PubMed): 3025863, 2825170, 25589262, 12106601, 2570461

Step 3. α1-agonists bind ADRA1A,B,D
Equation: α1-agonists [extracellular region] + ADRA1A,B,D [plasma membrane] => α1-agonists:ADRA1A,B,D [plasma membrane]
An antihypotensive agent (vasopressor agent, pressor) is any medication that tends to raise a reduced blood pressure. Antihypotensive drugs can act as vasoconstrictors to increase total peripheral resistance, others sensitise adrenoreceptors to catecholamines and the third class can increase cardiac output. Sympathomimetic drugs (also known as adrenergic drugs and adrenergic amines) are stimulant compounds which mimic the effects of endogenous agonists (the catecholamines epinephrine and norepinephrine and dopamine) of the sympathetic nervous system. Sympathomimetic drugs are used to treat cardiac arrest and low blood pressure, among other uses (Cao et al. 2003, Jensen et al. 2011, Currigan et al. 2014).
The α1-agonist drugs selectively stimulate α1-adrenoceptors, mimicking the action of epinephrine and norepinephrine signaling in the heart, smooth muscle and central nervous system (Horie et al. 1995, review Perez 2007). There are three homologous subtypes of α1-adrenoceptors: α1A, α1B, and α1D. The α1A- and α1B-adrenoceptors are expressed in the rodent and human heart (Jensen et al. 2009a), whereas the α1D-adrenoceptor is found in the coronary vasculature and mediates vasoconstriction (Jensen et al. 2009b). α1-adrenoceptors are GPCRs coupled to the heterotrimeric G protein Gq, which, upon receptor activation, activates phospholipase C (PLC). PLC cleaves phosphatidylinositol 4,5-bisphosphate (PIP2), which in turn causes an increase in inositol triphosphate (IP3) and diacylglycerol (DAG). IP3 interacts with calcium channels on the endoplasmic and sarcoplasmic reticulum, releasing Ca2+ from stores and increasing intracellular Ca2+ levels and subsequently, causes smooth muscle contraction in blood vessels, GI tract, kidney, brain, skin, bladder and the eye.
Drugs that act as α1-adrenoceptor agonists are used as vasopressors, for urinary incontinence and in nasal decongestants. Methoxamine is an brain-penetrant α1-adrenoceptor agonist (Taniguchi et al. 1999) and may be useful for stress urinary incontinence (SUI) therapy (Yoshiki et al. 2013). Oxymetazoline (SCH-9384, Vicks Sinex) is a decongestant that shrinks blood vessels in the nasal passages. Dilated blood vessels can cause nasal congestion (stuffy nose) caused by allergies or the common cold (Bende & Löth 1986). Due to its vasoconstricting properties, oxymetazoline is also used to treat nose bleeds (Krempl & Noorily 1995). Phenylephrine is a selective α1-adrenergic receptor agonist (Taniguchi et al. 1999) of the phenethylamine class used primarily as a decongestant (Johnson & Hricik 1993), as an agent to dilate the pupil, to increase blood pressure (vasopressor), and to relieve hemorrhoids. It is well tolerated at therapeutic doses, with only higher doses producing any significant rises in blood pressure (Chua & Benrimoj 1988, Gelotte & Zimmerman 2015).
Where:
  α1-agonists = any of A61603, NS-49, methoxamine, oxymetazoline, phenylephrine, dabuzalgron
  A61603 = A61603 [Guide to Pharmacology:480]
  NS-49 = NS-49 [Guide to Pharmacology:481]
  methoxamine = methoxamine [Guide to Pharmacology:483]
  oxymetazoline = oxymetazoline [Guide to Pharmacology:124]
  phenylephrine = phenylephrine [Guide to Pharmacology:485]
  dabuzalgron = dabuzalgron [Guide to Pharmacology:3469]
  ADRA1A,B,D = any of ADRA1A, ADRA1B, ADRA1D
  α1-agonists:ADRA1A,B,D = complex of α1-agonists, ADRA1A,B,D
Evidence (PubMed): 3950497, 19761933, 21118696, 3057328, 26267590, 17052695, 8564227, 10433504, 25198173, 7661519, 12808484, 7507588, 19919991, 24024968
Next: step 4

Step 4. ADRA1A,B,D bind ADR,NAd
Equation: ADR, NAd [extracellular region] + ADRA1A,B,D [plasma membrane] => ADRA1A,B,D:ADR,NAd [plasma membrane]
Positive regulators: α1-agonists:ADRA1A,B,D [plasma membrane]
Inhibited by: α1-antagonists:ADRA1A,B,D [plasma membrane]
The alpha-1 adrenoceptors are involved in smooth muscle contraction. This is achieved by the receptor-ligand complex coupling with the G protein alpha-q/11 subtype, which results in increased intracellular calcium and thus muscle contraction. There are 3 subtypes of the alpha-1 adrenoceptor; 1a (Hirasawa A et al, 1993), 1b (Ramarao CS et al, 1992) and 1d (Esbenshade TA et al, 1995).
Where:
  ADRA1A,B,D:ADR,NAd = complex of ADR, NAd, ADRA1A,B,D
  α1-antagonists:ADRA1A,B,D = complex of ADRA1A,B,D, α1-antagonists
  α1-antagonists = any of prazosin, doxazosin, terazosin
  prazosin = prazosin [Guide to Pharmacology:503]
  doxazosin = doxazosin [Guide to Pharmacology:7170]
  terazosin = terazosin [Guide to Pharmacology:7302]
Evidence (PubMed): 8396931, 7746284, 1328250
Leads on, in another pathway, to: Liganded G12/13-activating GPCRs bind inactive heterotrimeric G-protein G12/13 (in G alpha (12/13) signalling events); Liganded Gq-activating GPCRs bind inactive heterotrimeric Gq (in G alpha (q) signalling events)

Step 5. β1-agonists bind ADRB1
Equation: β1-agonists [extracellular region] + ADRB1 [plasma membrane] => β1-agonists:ADBR1 [plasma membrane]
β-adrenergic receptor agonists (β-agonists) mimic the action of epinephrine and norepinephrine signaling in the heart, lungs and smooth muscle tissue and have the opposite function to β-blockers. Selective activation of β1 receptors induces positive inotropic and chronotropic output of the cardiac muscle, leading to increased heart rate and blood pressure (Isogaya et al. 1999). Selective β-agonists include denopamine, xamoterol and prenalterol.
Denopamine is a selective β1-adrenergic agonist with low intrinsic activity that is less prone than full agonists to cause desensitization (Suzuki et al. 1993). Xamoterol is a 3rd generation β1-adrenergic partial agonist that acts as a cardiac stimulant and improves both systolic and diastolic function in patients with heart failure (Marlow 1989). Prenalterol acts as a β1-adrenergic partial agonist (Wirtzfeld et al. 1985) and can be used in patients with chronic heart failure (Sharpe & Coxon 1983).
Where:
  β1-agonists = any of denopamine, prenalterol, xamoterol
  denopamine = denopamine [Guide to Pharmacology:534]
  prenalterol = prenalterol [Guide to Pharmacology:537]
  xamoterol = xamoterol [Guide to Pharmacology:538]
  β1-agonists:ADBR1 = complex of β1-agonists, ADRB1
Evidence (PubMed): 2572251, 2859252, 10531390, 6653650, 7902433
Next: step 7

Step 6. β1,2-agonists bind ADRB1,2
Equation: β1,2-agonists [extracellular region] + ADRB1,2 [plasma membrane] => β1,2-agonists:ADBR1,2 [plasma membrane]
β-adrenergic receptor agonists (β-agonists) mimic the action of epinephrine and norepinephrine signaling in the heart, lungs and smooth muscle tissue and have the opposite function to β-blockers. Activation of β1 receptors induces positive inotropic and chronotropic output of the cardiac muscle, leading to increased heart rate and blood pressure. Activation of β2 receptors induces smooth muscle relaxation in the lungs, GI tract, uterus and various blood vessels (Isogaya et al. 1999, Dutta & Li 2002, Ortega 2014). β-agonists are a mainstay of asthma treatment. β-agonists that bind to β1 and β2 receptors include dobutamine, arformoterol, isoprenaline and indacaterol.
Dobutamine is a sympathomimetic drug (stimulant compounds which mimic the effects of endogenous agonists of the sympathetic nervous system) used in the treatment of heart failure and septic or cardiogenic shock, on the basis of its positive inotropic action (Dubin et al. 2017, Rivers et al. 2001). Arformoterol is the active (R,R)-enantiomer of formoterol and is a long-lasting β2 adrenoreceptor agonist indicated for the treatment of chronic obstructive pulmonary disease (COPD) (Sears et al. 2009). Isoprenaline (isoproterenol) is the isopropylamine analog of adrenaline and is a non-selective β-adrenoreceptor agonist used in the treatment of heart block, bradycardia and as an adjunct to treat septic shock, hypoperfusion states, congestive heart failure and cardiogenic shock. Indacaterol is an ultra-long-acting β-adrenoceptor agonist used in the treatment of COPD and asthma (Beeh et al. 2007). Abediterol is an ultra-long-acting β2-agonist currently in Phase II clinical trials that is a once-daily treatment for asthma (Beier et al. 2017) and chronic obstructive pulmonary disease (COPD) (Beier et al. 2016). It shows functional selectivity for β2 receptors over β1 receptors and is a full agonist at the β2 receptor (Aparici et al. 2012).
Where:
  β1,2-agonists = any of arformoterol, dobutamine, indacaterol, isoprenaline, abediterol
  arformoterol = arformoterol [Guide to Pharmacology:7479]
  dobutamine = dobutamine [Guide to Pharmacology:535]
  indacaterol = indacaterol [Guide to Pharmacology:7455]
  isoprenaline = isoprenaline [Guide to Pharmacology:536]
  abediterol = abediterol [Guide to Pharmacology:9326]
  ADRB1,2 = any of ADRB1, ADRB2
  β1,2-agonists:ADBR1,2 = complex of β1,2-agonists, ADRB1,2
Evidence (PubMed): 18768573, 12428542, 10531390, 17251236, 28971615, 22588259, 24641588, 29340539, 11794169, 27439370
Next: step 7, step 8

Step 7. ADRB1 bind ADR,NAd
Equation: ADRB1 [plasma membrane] + ADR, NAd [extracellular region] => ADRB1:ADR,NAd [plasma membrane]
Positive regulators: β1-agonists:ADBR1 [plasma membrane] | β1,2-agonists:ADBR1,2 [plasma membrane]
Inhibited by: ADRB1,2,3:β-blockers [plasma membrane]
β-adrenergic receptors couple with G protein alpha-s subtype (Wenzel-Seifert K et al, 2002), increasing cAMP activity resulting in heart muscle contraction, smooth muscle relaxation and glycogenolysis. There are three β subtypes in humans; β1 found mainly in the heart and kidneys (Frielle et al. 1987), β2 found mainly in the lungs, vascular smooth muscle and skeletal muscle (Kobilka et al. 1987) and β3 found mainly in fat cells (Emorine et al. 1989). The catecholamines adrenaline (ADR) and noradrenaline (NaAd) are natural endogenous ligands that bind to β-adrenergic receptors and cause general physiological changes (increases in heart rate, blood pressure and glucose levels) that prepare the body for physical activity ('fight-or-flight response') (Tank & Lee Wong 2015).
Where:
  ADRB1:ADR,NAd = complex of ADRB1, ADR, NAd
Evidence (PubMed): 3025863, 2825170, 25589262, 12106601, 2570461
Leads on, in another pathway, to: ADORA2B:Ade-Rib binds heterometric G-protein Gs (in ADORA2B mediated anti-inflammatory cytokines production); GRKs bind ADRB2:Catecholamine (in G alpha (s) signalling events); Liganded Gs-activating GPCRs bind inactive heterotrimeric Gs (in G alpha (s) signalling events)

Step 8. ADRB2 bind ADR,NAd
Equation: ADRB2 [plasma membrane] + ADR, NAd [extracellular region] => ADRB2:ADR,NAd [plasma membrane]
Positive regulators: β1,2-agonists:ADBR1,2 [plasma membrane]
Inhibited by: ADRB1,2,3:β-blockers [plasma membrane]
β-adrenergic receptors couple with G protein alpha-s subtype (Wenzel-Seifert K et al, 2002), increasing cAMP activity resulting in heart muscle contraction, smooth muscle relaxation and glycogenolysis. There are three β subtypes in humans; β1 found mainly in the heart and kidneys (Frielle et al. 1987), β2 found mainly in the lungs, vascular smooth muscle and skeletal muscle (Kobilka et al. 1987) and β3 found mainly in fat cells (Emorine et al. 1989). The catecholamines adrenaline (ADR) and noradrenaline (NaAd) are natural endogenous ligands that bind to β-adrenergic receptors and cause general physiological changes (increases in heart rate, blood pressure and glucose levels) that prepare the body for physical activity ('fight-or-flight response') (Tank & Lee Wong 2015).
Where:
  ADRB2:ADR,NAd = complex of ADRB2, ADR, NAd
Evidence (PubMed): 3025863, 2825170, 25589262, 12106601, 2570461

Step 9. α2-agonists bind ADRA2A,B,C
Equation: α2-agonists [extracellular region] + ADRA2A,B,C [plasma membrane] => α2-agonists:ADRA2A,B,C [plasma membrane]
α2-agonist drugs act on central α2-adrenoceptors, in the ponto-medullary region of the brain. Stimulation of central α2-adrenoceptors decreases peripheral sympathetic tone and thus a fall in blood pressure and bradycardia (van Zwieten 1980, van Zwieten et al. 1984, Noyer et al. 1994, Khan et al. 1999). Neuromodulation by α2-agonist drugs can also lead to sedation and analgesia, where they possess a good safety profile (Nguyen et al. 2017).
Clonidine and dexmedetomidine are the two major α2-agonist drugs. Clonidine is used to treat hypertension (especially in postpartum women) by stimulating α2 adrenoreceptors in the brain stem, decreasing peripheral vascular resistance and thereby lowering blood pressure (Tuimala et al. 1985, Noronh et al. 2017). Dexmedetomidine is a highly selective α2-adrenergic agonist, approved by the FDA in 1999 as a short-term (<24 hours) sedative, analgesic and anxiolytic for ICU patients (Shehabi et al. 2004, Flükiger et al. 2018, Wu et al. 2018). Apraclonidine possesses selective alpha-2 and weak alpha-1 receptor agonist activity (Cambron et al. 2011) and is used in a topical ophthalmic solution to improve blepharospasm-related eyelid closure (Wijemanne et al. 2017, Vijayakumar et al. 2017). Apraclonidine has also been used as a diagnostic test for Horner's syndrome (Kauh & Bursztyn 2015). Guanfacine is a selective α2-adrenoceptor agonist used to treat hypertension (Distler et al. 1980, Cornish 1988) and attention deficit hyperactivity disorder (ADHD) (Osland et al. 2018, Alamo et al. 2016, Stahl 2010).
Brimonidine is indicated for the lowering of intraocular pressure in patients with open-angle glaucoma or ocular hypertension (Toris et al. 1999, Gómez-Aguayo et al. 2018). As a topical gel application (Mirvaso), brimonidine is indicated for persistent facial redness of rosacea (Gold et al. 2017, Kim et al. 2017). Guanabenz is an α2-adrenoceptor agonist indicated for hypertension (Walker et al. 1982, Sorkin & Heel 1986). Tizanidine is a centrally acting α2adrenoceptor agonist used as a muscle relaxant to treat the spasms, cramping, and tightness of muscles caused by multiple sclerosis, ALS, spastic diplegia and back pain (Kamen et al. 2008, Chang et al. 2013).
Where:
  α2-agonists = any of apraclonidine, brimonidine, clonidine, dexmedetomidine, guanabenz, guanfacine
  apraclonidine = apraclonidine [Guide to Pharmacology:7117]
  brimonidine = brimonidine [Guide to Pharmacology:520]
  clonidine = clonidine [Guide to Pharmacology:516]
  dexmedetomidine = dexmedetomidine [Guide to Pharmacology:521]
  guanabenz = guanabenz [Guide to Pharmacology:5443]
  guanfacine = guanfacine [Guide to Pharmacology:522]
  ADRA2A,B,C = any of ADRA2A, ADRA2B, ADRA2C
  α2-agonists:ADRA2A,B,C = complex of α2-agonists, ADRA2A,B,C
Evidence (PubMed): 29958125, 29944175, 20331927, 10482088, 6148891, 3863531, 28500634, 10215710, 28526145, 25750484, 3519177, 9605427, 6104975, 6994778, 8025531, 28915286, 7037502, 28431598, 15338124, 30238227, 25768246, 28125624, 29680880, 18167175, 21384091, 27254403, 28017248, 10321720, 3281788

Step 10. ADRA2A,B,C bind ADR,NAd
Equation: ADR, NAd [extracellular region] + ADRA2A,B,C [plasma membrane] => ADRA2A,B,C:ADR,NAd [plasma membrane]
Alpha-2 adrenoceptors couple with G protein alpha-i subtype which decreases adenylyl cyclase activity, thus reducing cAMP intracellular levels resulting in smooth muscle contraction. There are three alpha-2 subtypes in humans; 2A (Kobilka BK et al, 1987), 2B (Weinshank RL et al, 1990) and 2C (Hirasawa A et al, 1993).
Where:
  ADRA2A,B,C:ADR,NAd = complex of ADR, NAd, ADRA2A,B,C
Evidence (PubMed): 8396931, 2172775, 2823383
Leads on, in another pathway, to: Liganded Gz-activating GPCRs bind inactive heterotrimeric G-protein Gz (in G alpha (z) signalling events)

Step 11. β-blockers bind ADRB1,2,3
Equation: β-blockers [extracellular region] + ADRB1,2,3 [plasma membrane] => ADRB1,2,3:β-blockers [plasma membrane]
β-adrenergic receptor antagonists ("β-blockers") are widely used drugs in cardiovascular medicine in the management of hypertension, heart failure, anxiety, migraine and glaucoma. β-adrenergic receptors bind the endogenous catecholamines adrenaline (epinephrine) and noradrenaline (norpeinephrine) that mediate the fight-or-flight response. β-blockers competitively block the receptor sites on β-adrenergic receptors so these catecholamines cannot bind to them. The three known types of β-adrenergic receptors, β1, β2 and β3 receptors are located in the heart and kidneys (β1), lungs, GI tract, liver, vascular smooth muscle and skeletal muscle (β2) and fat cells (β3). In cardiovascular disease treatment, the goal of β-blockers is to improve symptoms and reduce mortality by selectively blocking β1 receptors in the heart whilst as the same time not affecting β2 receptors in the lung (and thus reducing life-threatening bronchospasm) (Baker et al. 2017). In reality, most β-blockers are non-selective for β1 receptors (Baker 2005) so they are contraindicated for patients with both heart disease and asthma or COPD (Feary et al. 2010). Newer β-blockers that are highly cardioselective (block β1 receptors only) would increase the safety of their use in patients with asthma or COPD. The β-blockers described here are used in the treatment of cardiovascular diseases and glaucoma.
Propranolol (brand name Inderal) was the first clinically significant β-blocker to be synthesised in 1964 for the treatment of angina pectoris (Black et al. 1964). It is a lipid-soluble compound that is used to treat hypertension, arrythmias, anxiety, migraine and angina. Metoprolol (trade name Lopressor), first created in 1969, is used to treat heart failure (MERIT-HF Study Group 1999), tachycardia and migraines. Carvedilol (brand name Coreg), created in 1995, is a 3rd generation β-blocker used to treat severe congestive heart failure, left ventricular disfunction and hypertension (Stroe & Gheorghiade 2004, Baker 2005). Carvedilol is both a non-selective beta adrenergic receptor blocker (β1, β2) and an alpha adrenergic receptor blocker (α1). Introduced in 1976, atenolol was developed as a replacement for propranolol in the treatment of hypertension and specifically labeled for myocardial infarction (Nuttall et al. 2003). Unlike propranolol, atenolol does not readily pass through the blood–brain barrier, thus decreasing the incidence of central nervous system side effects. Atenolol was widely used in the UK but since 2006 has been downgraded to a 4th line of treatment as recent studies indicate that it does not reduce the morbidity or mortality caused by hypertension. Although marketed as a selective β1 receptor antagonist, it has equal if not greater affinity for B2 receptors.
Nebivolol is a 3rd generation cardioselective β1 adrenergic receptor antagonist used in the treatment of hypertension, and in Europe, also for left ventricular failure (Pauwels et al. 1991, Nuttall et al. 2003, Zanchetti 2004). It also has additional nitric oxide-mediated vasodilating and antioxidant properties. It is highly cardioselective in uncomplicated hypertension (de Boer et al. 2007). Sotalol is a non-selective β-adrenergic receptor antagonist, discovered in the 1960s, widely used in the 1980s, only used for serious arrhythmias (Anderson & Prystowsky 1999). Its prolongation of the QT interval carries a small risk of life-threatening polymorphic ventricular tachycardia known as torsade de pointes (Dessertenne 1966). It also exhibits Class III antiarrhythmic properties, protecting against ventricular and atrial fibrillation (Bertrix et al. 1986). Acebutolol is a cardioselective β1-adrenergic receptor antagonist used for the treatment of hypertension and arrhythmias (Davidov 1985, Chandraratna 1985). It also has ISA (intrinsic sympathomimetic activity) therefore more suitable than non-cardioselective β-blockers for patients with asthma or chronic obstructive pulmonary disease (COPD). Nadolol (Corgard) is a non-selective β-blocker used in the treatment of hypertension (Metelitsa & Filatova 1990) and chest pain (angina pectoris) (Nikolenko et al. 1984). Esmolol (Brevibloc) is a cardioselective β1-adrenergic receptor blocker with rapid onset of action. It is a class II anti arrhythmic agent, decreasing the force and rate of heart contractions (Jaillon & Drici 1989).
Bupranolol is a non-selective β-blocker without intrinsic sympathomimetic activity (ISA), but with strong membrane stabilizing activity (Weisser et al. 1989). Its potency is similar to propranolol and can be used to treat hypertension and tachycardia. Labetalol is a non-selective β-adrenergic receptor antagonist, and a post-synaptic α-adrenergic receptor antagonist. It is used in the treatment of essential hypertension. Its use is limited by its main side effect, postural hypotension, where the individual experiences a substantial drop in blood pressure when standing up (MacCarthy & Bloomfield 1983, Fahed et al. 2008). Pindolol is a non-selective β-adrenergic receptor antagonist with partial agonist activity and also possesses intrinsic sympathomimetic activity (Golightly 1982). Levobunolol (AK-Beta, Liquifilm, Betegan) is a non-selective β-blocker. It is used topically to manage glaucoma (Leung & Grunwald 1997, Ogasawara et al. 1999). Betaxolol (Betoptic, Betoptic S, Lokren, Kerlone) is a selective β1-adrenergic receptor blocker used in the treatment of hypertension and glaucoma (Buckley et al. 1990). Levobetaxolol (Betaxon) is marketed as an ophthalmic solution used to lower the pressure in the eye to treat conditions such as glaucoma (Quaranta et al. 2007). Practolol is a selective β1-blocker that has been used in the emergency treatment of cardiac arrhythmias. However, practolol is highly toxic and chronic administration causes serious oculocutaneous and peritoneal reactions (No authors listed 1975). Cicloprolol is a β-adrenoceptor antagonist used in the treatment of congestive heart failure (CHF) (Cocco et al. 1992).
Evidence (PubMed): 6133267, 2688391, 10376614, 15655528, 28400472, 15184840, 6310529, 9373479, 3993535, 14132613, 2859780, 18505576, 240481, 12795776, 10443129, 15587108, 2202584, 1347258, 17661735, 1681809, 10047618, 4956181, 19668496, 6143849, 20871122, 2202853, 3756977, 2565296

Step 12. α1-antagonists bind ADRA1A,B,D
Equation: ADRA1A,B,D [plasma membrane] + α1-antagonists [extracellular region] => α1-antagonists:ADRA1A,B,D [plasma membrane]
The α1-adrenoceptors (ADRA1A, B and D) are involved in smooth muscle contraction when activated by their endogenous catecholamine ligands norepinephrine and epinephrine. Blood vessels with these receptors are present in the skin, GI sphincters, kidney, brain and urinary bladder. In prostate, the ADRA1A subtype mediates prostate contraction. Blockade of these receptors with synthetic antagonists is the mechanism of action of agents used in the treatment of hypertension (Nash 1990) and benign prostatic hyperplasia (BPH).
Synthesized in 1974, prazosin was the first selective α1-blocker that was approved to treat hypertension (Schnaper & Oberman 1975, Adriaensen & Vryens 1975). It is a sympatholytic medication, thus mediating the sympathetic nervous system which plays a role in blood pressure regulation. As well as treating hypertension, it is also used to treat anxiety and post-traumatic stress disorder (PTSD) (Raskind et al. 2000, Taylor & Raskind 2002, Keeshin et al. 2017). Although not a first line choice for either hypertension or benign prostatic hyperplasia, it is a choice for patients who present with both problems concomitantly (Mathur et al. 2014). Terazosin works by blocking the action of adrenaline on smooth muscle of the bladder and the blood vessel walls thus can be used in the treatment of hypertension (Itskovitz 1994) and BPH (Guthrie 1994, Roehrborn et al. 1996). Doxazosin is an α1 adrenoceptor-selective blocker used to treat hypertension and urinary retention associated with benign prostatic hyperplasia (BPH) (Torvik & Madsbu 1986, Guthrie & Siegel 1999, Kaplan et al. 1995).
Evidence (PubMed): 1980236, 8607227, 7520053, 10566569, 28755207, 2939870, 10732660, 11799347, 1105489, 7923316, 26245042, 1096120, 7571220

Participating genes (9): ADRA1A, ADRA1B, ADRA1D, ADRA2A, ADRA2B, ADRA2C, ADRB1, ADRB2, ADRB3